victorins biosynthetic gene cluster (FunBGCs FBGC00497)

Organism: Cochliobolus victoriae FI3
Core enzymes: RiPP PP, RiPP PP

Genes, in cluster order
- vicR (Cvic_000004; Cvic:vicR_exon): transcription factor VicR
- vicYy2 (Cvic_000012; Cvic:vicYy2_exon): DUF3328 protein VicYy2
- vicPa (Cvic_000002; Cvic:CDS:EUN20593): peptidase VicPa
- vicYw2 (Cvic_000010; Cvic:vicYw2_exon): DUF3328 protein VicYw2
- vicPb (Cvic_000003; Cvic:CDS:EUN20465): peptidase VicPb
- vicA2 (Cvic_000014; Cvic:vicA2_exon): victorin proprotein VicA2
- vicYx2 (Cvic_000008; Cvic:vicYx2_exon): DUF3328 protein VicYx2
- vicYz (Cvic_000013; Cvic:vicYz_exon): DUF3328 protein VicYz
- vicYb (Cvic_000006; Cvic:vicYb_exon): DUF3328 protein VicYb
- vicYc (Cvic_000007; Cvic:vicYc_exon): DUF3328 protein VicYc
- vicYv2 (Cvic_000016; Cvic:CDS:EUN20372): DUF3328 protein VicYv2
- vicT (Cvic_000005; Cvic:CDS:EUN20451): transporter VicT
- vicK2 (Cvic_000001; Cvic:vicK2_exon): copper amine oxidase VicK2
- vicA3 (Cvic_000015; Cvic:vicA3_exon_splice3): victorin proprotein VicA3
- vicYx3 (Cvic_000009; Cvic:vicYx3_exon): DUF3328 protein VicYx3

References: PMID 32929037, doi:10.1073/pnas.2010573117